MFNG (MFNG O-fucosylpeptide 3-beta-N-acetylglucosaminyltransferase)
Signalling relations curated in SPIKE. Organism: Homo sapiens.

- Upstream: MYC activates (+) MFNG by transcription regulation. MYC putative target genes [Zeller 2006, PMID 17093053]
- Downstream: MFNG regulates (effect not stated) DLL1 by glycosylation [Panin 2002, PMID 12036964]
- Downstream: MFNG inhibits (-) NOTCH2 by glycosylation [Shimizu 2001, PMID 11346656]
- Downstream: MFNG regulates (effect not stated) JAG1 by glycosylation [Panin 2002, PMID 12036964]
- Interacts with: NOTCH1 (IP) [PMID 16713569]